Reaction: (9Z)-octadecenoyl-CoA + sn-glycerol 3-phosphate = CoA + 1-(9Z-octadecenoyl)-sn-glycero-3-phosphate
Mass and charge balanced.

The same reaction in each source database:
- MetaCyc: oleoyl-CoA + sn-glycerol 3-phosphate => 1-oleoyl-sn-glycerol 3-phosphate + coenzyme A
- Rhea: sn-glycerol 3-phosphate + (9Z)-octadecenoyl-CoA = 1-(9Z-octadecenoyl)-sn-glycero-3-phosphate + CoA
- SABIO-RK: sn-Glycerol 3-phosphate + Oleoyl-CoA = Coenzyme A + 1-Oleoylglycerol 3-phosphate

Names: glycerol-3-phosphate 1-O-acyltransferase
EC numbers: 2.3.1.15 (glycerol-3-phosphate 1-O-acyltransferase)
Source identifiers: MetaCyc RXN-15045, Rhea 37199, SABIO-RK 11562
MetaNetX MNXR151260
